Drug: Tedatioxetine (USAN)
KEGG drug D10170

## Properties
Formula: C18H21NS
Exact mass: 283.1395
Mol weight: 283.43

## Efficacy
Antidepressant

## Targets
SLC18A1 (VMAT1)
SLC18A2 (VMAT2)
HTR3
HTR2C

## Pathways of the targets
Serotonergic synapse (hsa04726)

## Interactions
Drug interaction

## Class
Gastrointestinal agent
DG01489  5-HT3-receptor antagonist

## Classification
Drug groups > Gastrointestinal agent > DG01489  5-HT3-receptor antagonist > DG01311  Tedatioxetine
Target-based classification of drugs > G Protein-coupled receptors > Rhodopsin family > Serotonin > HTR2C
Target-based classification of drugs > Ion channels > Ligand-gated ion channels > Serotonin > HTR3
Target-based classification of drugs > Transporters > Solute carrier family > SLC18 > SLC18A1 (VMAT1)
Target-based classification of drugs > Transporters > Solute carrier family > SLC18 > SLC18A2 (VMAT2)

## Comment
Fluoxetine derivatives, thioether type
Chemical structure group: DG01311

## Cross-references
CAS: 508233-95-2
PubChem: 135626888
LigandBox: D10170
